A KEGG ortholog group

Functional classification:
Enzymes > 3. Hydrolases > 3.1  Acting on ester bonds > 3.1.2  Thioester hydrolases > 3.1.2.15  ubiquitin thiolesterase
Peptidases > Cysteine Peptidases > Family C19: ubiquitin-specific protease family
Ubiquitin system > Deubiquitinating enzyme (DUB) > Ubiquitin-specific proteases (UBPs) > UBP/USP

The ortholog described above: ubiquitin carboxyl-terminal hydrolase 40
KEGG ortholog K11869
Symbol: USP40
EC: 3.4.19.12

Genes in model organisms:
Homo sapiens (human): USP40
Mus musculus (house mouse): Usp40
Rattus norvegicus (rat): Usp40

Cross-references:
GO:

References:
Reyes-Turcu FE et al. Regulation and cellular roles of ubiquitin-specific deubiquitinating enzymes. Annu Rev Biochem 78:363-97 (2009)
